monobutyryl cyclic AMP
Rattus norvegicus, Comparative Toxicogenomics Database, MeSH C002373

Monobutyryl cyclic AMP results in increased expression of mRNA:
- Crem, Irs2, Nr4a2, Ppargc1a (PMID 25381014)

Monobutyryl cyclic AMP results in increased expression of protein modified form:
- Rps6 (PMID 25381014)

Monobutyryl cyclic AMP results in increased expression of protein:
- Vegfa (PMID 25381014)

Interactions in context:
- CREM protein inhibits the reaction [monobutyryl cyclic AMP results in increased activity of HIF1A protein] (PMID 25381014)
- CREM protein inhibits the reaction [monobutyryl cyclic AMP results in increased expression of IRS2 mRNA] (PMID 25381014)
- CREM protein inhibits the reaction [monobutyryl cyclic AMP results in increased expression of NR4A2 mRNA] (PMID 25381014)
- CREM protein inhibits the reaction [monobutyryl cyclic AMP results in increased expression of PPARGC1A mRNA] (PMID 25381014)
- CREM protein inhibits the reaction [monobutyryl cyclic AMP results in increased expression of VEGFA protein] (PMID 25381014)
- CREM protein results in decreased susceptibility to monobutyryl cyclic AMP (PMID 25381014)
- monobutyryl cyclic AMP results in increased expression of and affects the localization of and results in increased activity of HIF1A protein (PMID 25381014)

Effects on cell and tissue processes:
- CREM protein inhibits the reaction [monobutyryl cyclic AMP results in increased activation of protein kinase B activity], in Endothelial Cells, Cells, Cultured (PMID 25381014)
- monobutyryl cyclic AMP results in increased activation of protein kinase B activity, in Endothelial Cells, Cells, Cultured (PMID 25381014)
- monobutyryl cyclic AMP results in increased endothelial tube morphogenesis, in Endothelial Cells, Cells, Cultured (PMID 25381014)
- CREM protein inhibits the reaction [monobutyryl cyclic AMP results in increased positive regulation of CREB transcription factor activity], in Endothelial Cells, Cells, Cultured (PMID 25381014)
- monobutyryl cyclic AMP results in increased positive regulation of CREB transcription factor activity, in Endothelial Cells, Cells, Cultured (PMID 25381014)
- monobutyryl cyclic AMP results in decreased positive regulation of endothelial cell migration, in Endothelial Cells, Cells, Cultured (PMID 25381014)
- monobutyryl cyclic AMP results in increased positive regulation of endothelial cell proliferation, in Endothelial Cells, Cells, Cultured (PMID 25381014)
